A drug

Properties:
  Formula: C143H244N50O42S4. (C6H8O7)x
  Type: Modified peptide

Efficacy:
  Vasodilator, Atrial natriuretic peptide receptor agonist

Targets:
  NPR1

Pathways of the targets:
  Vascular smooth muscle contraction (hsa04270)

This drug is Nesiritide citrate (USAN).
KEGG drug D05148

Classification:
  Anatomical Therapeutic Chemical (ATC) classification > C CARDIOVASCULAR SYSTEM > C01 CARDIAC THERAPY > C01D VASODILATORS USED IN CARDIAC DISEASES > C01DX Other vasodilators used in cardiac diseases > C01DX19 Nesiritide
  Target-based classification of drugs > Protein kinases > Serine/threonine kinases > Other > NPR1

Comment:
  Recombinant of human B-type natriuretic peptide (BNP)
  Renin-angiotensin system antagonist
  Treatment of congestive heart failure
  ATC code: C01DX19
  Chemical structure group: DG00238

Cross-references:
  CAS: 189032-40-4
  PubChem: 47206872
